Minutellin A, Minutellin B, Minutellin C, Minutellin D and 1 more biosynthetic gene cluster from Jackrogersella minutella CBS 135445 (MIBiG BGC0003120)

Organism: Jackrogersella minutella CBS 135445 (NCBI taxon 1955266)
Biosynthetic class: PKS, Type I
Locus: GCA_022578535.1. Evidence linking the locus to the compound: Correlation of genomic and metabolomic data [doi:10.1016/j.simyco.2021.100118, doi:10.1016/j.phytochem.2017.02.014]
Annotation: completeness unknown, quality high, entry retired (Invalid locus information GCA_022578535.1).

Compounds
- Minutellin A: C27H30O7, 466.1992 Da; class Polycyclic polyketide; moieties azaphilone; SMILES CCCCCCCC(=O)C1=C2C3=COC(=CC3=CC(=O)[C@@]2(OC1=O)C)C4=C(C[C@@H](CC4=O)O)C; bioactivity: anti-Gram-positive at 16.7 µg/mL, cytotoxic at 5.1 µg/mL; structure evidence: NMR [doi:10.1016/j.phytochem.2017.02.014]; database ids npatlas:NPA023533
- Minutellin B: C25H26O7, 438.0000 Da; class Polycyclic polyketide; moieties azaphilone; SMILES C[C@]1(O2)C(C=C3C=C(C4=C(C)C[C@H](O)CC4=O)OC=C3C1=C(C(CCCCC)=O)C2=O)=O; bioactivity: anti-Gram-positive at 66.7 µg/mL; structure evidence: NMR [doi:10.1016/j.phytochem.2017.02.014]
- Minutellin C: C27H28O6, 448.0000 Da; class Polycyclic polyketide; moieties azaphilone; SMILES C[C@]1(O2)C(C=C3C=C(C4=C(C)C=CC=C4O)OC=C3C1=C(C(CCCCCCC)=O)C2=O)=O; bioactivity: anti-Gram-positive at 66.7 µg/mL, antifungal at 33.3 µg/mL, cytotoxic at 10.0 µg/mL; structure evidence: NMR [doi:10.1016/j.phytochem.2017.02.014]
- Minutellin D: C29H32O6, 476.0000 Da; class Polycyclic polyketide; moieties azaphilone; SMILES C[C@]1(O2)C(C=C3C=C(C4=C(C)C=CC=C4O)OC=C3C1=C(C(CCCCCCCCC)=O)C2=O)=O; bioactivity: anti-Gram-positive at 16.7 µg/mL; structure evidence: NMR [doi:10.1016/j.phytochem.2017.02.014]
- Hinnulin A: C20H12O6; SMILES O=C(C=C1O)C2=C(C=CC(C3=C(C=CC=C4O)C4=C(O)C=C3)=C2O)C1=O; structure evidence: NMR [doi:10.1016/j.phytochem.2017.02.014]; Mass spectrometry [doi:10.1016/j.phytochem.2017.02.014]

References: doi:10.1016/j.simyco.2021.100118, doi:10.1016/j.phytochem.2017.02.014